Organism: Chlorobium phaeobacteroides (strain BS1)

Member: Lipoprotein signal peptidase, gene lspA (Cphamn1_1775), UniProt B3ELA5, EC 3.4.23.36
  Release of signal peptides from bacterial membrane prolipoproteins. Hydrolyzes -Xaa-Yaa-Zaa-|-(S,diacylglyceryl)Cys-, in which Xaa is hydrophobic (preferably Leu), and Yaa (Ala or Ser) and Zaa (Gly or Ala) have small, neutral side chains.
  Location: Cell inner membrane; Multi-pass membrane protein
  Evidence for the pathway: by sequence model

Pathway: lipoprotein biosynthesis (signal peptide cleavage) (protein modification) in Chlorobium phaeobacteroides (strain BS1).
